ADRA1D-CXCR4 complex
Homo sapiens, CORUM

Functions: G protein-coupled receptor signaling pathway; chemokine-mediated signaling pathway; adrenergic receptor signaling pathway
Drugs: Phenylephrine significantly increased BRETmax of CXCR4:ADARA1D heteromers (PMID: 32085899).
Cell line: HEK293T cells
Purification: bioluminescence resonance energy transfer
Reference: PMID 32085899

Subunits (2):
- CXCR4 (C-X-C motif chemokine receptor 4): C-X-C chemokine receptor type 4
- ADRA1D (adrenoceptor alpha 1D): Alpha-1D adrenergic receptor
